Curated chemical-gene interactions, Comparative Toxicogenomics Database
Organism: Mus musculus

The compound results in decreased expression of mRNA:
- Cyp17a1, Hsd3b1, Srd5a1 (PMID 23591565)

The compound results in increased expression of mRNA:
- Hsd17b3, Hsd3b6, Star (PMID 23591565)

Compound: terbutylazine (MeSH C037565)
